N(2),N(2),N(7)-trimethyl-GDP (cpd39113) in ModelSEED biochemistry

formula C13H20N5O11P2, charge -1; SMILES CN(C)c1nc2c(c(=O)[nH]1)[n+](C)cn2[C@@H]1O[C@H](COP(=O)([O-])OP(=O)([O-])O)[C@@H](O)[C@H]1O; InChIKey PNODMPNXTCNTCY-WOUKDFQISA-M

ChEBI 156463

Formed in:
- H2O + a 5'-end (N(2),N(2),N(7)-trimethyl 5'-triphosphoguanosine)-purine ribonucleoside in mRNA <=> 2 H+ + N(2),N(2),N(7)-trimethyl-GDP + a 5'-end phospho (purine-ribonucleoside) in mRNA (rxn55846)
- H2O + a 5'-end (N(2),N(2),N(7)-trimethyl 5'-triphosphoguanosine)-guanosine in mRNA <=> 2 H+ + N(2),N(2),N(7)-trimethyl-GDP + a 5'-end phospho-guanosine in mRNA (rxn55847)
- H2O + a 5'-end (N(2),N(2),N(7)-trimethyl 5'-triphosphoguanosine)-adenosine in mRNA <=> 2 H+ + N(2),N(2),N(7)-trimethyl-GDP + a 5'-end phospho-adenosine in mRNA (rxn55848)
- H2O + a 5'-end (N(2),N(2),N(7)-trimethyl 5'-triphosphoguanosine)-(ribonucleoside) in mRNA <=> 2 H+ + N(2),N(2),N(7)-trimethyl-GDP + a 5'-end phospho-ribonucleoside in mRNA (rxn56358)